Organism: Gillisella ampelina (strain ATCC BAA-846 / DSM 112012 / S4) (Agrobacterium vitis)

Sub-pathway: D-glyceraldehyde 3-phosphate and acetaldehyde from 2-deoxy-alpha-D-ribose 1-phosphate
Step 1 of 2: Phosphopentomutase, gene deoB (Avi_0229), UniProt B9JYP7, EC 5.4.2.7
  2-deoxy-alpha-D-ribose 1-phosphate = 2-deoxy-D-ribose 5-phosphate [RHEA:27658]
  alpha-D-ribose 1-phosphate = D-ribose 5-phosphate [RHEA:18793]
  Cofactors: Mn(2+)
  Location: Cytoplasm
  Evidence for the pathway: by sequence model

Pathway: 2-deoxy-D-ribose 1-phosphate degradation (carbohydrate degradation) in Gillisella ampelina (strain ATCC BAA-846 / DSM 112012 / S4) (Agrobacterium vitis).
